# Recombinant adsorbed quadrivalent human papillomavirus virus-like particle vaccine (yeast origin)
KEGG drug D10192
Also called: Gardasil (TN); Silgard (TN)

Efficacy:
* Active immunization (papillomavirus)

Diseases:
* Cervical cancer
* Vulvar cancer
* Genital warts; Condyloma acuminata
* Anal cancer

Interactions:
* Drug interaction

Class:
* Vaccine
* DG01686  Inactivated vaccine

Classification:
* Anatomical Therapeutic Chemical (ATC) classification > J ANTIINFECTIVES FOR SYSTEMIC USE > J07 VACCINES > J07B VIRAL VACCINES > J07BM Papillomavirus vaccines > J07BM01 Papillomavirus (human types 6, 11, 16, 18)
* USP drug classification > Immunological Agents > Vaccines > Human Papillomavirus (HPV) > Human Papillomavirus Quadrivalent (types 6, 11, 16 and 18) Vaccine Recombinant
* Therapeutic category of drugs in Japan > 6  Agents against pathologic organisms and parasites > 63  Biological preparations > 631  Vaccines > 6313  Viral vaccines
* Drug groups > Vaccine > DG01686  Inactivated vaccine
* New drug approvals in Europe [br08329.html] > European public assessment reports (EPAR) authorised medicine
* New drug approvals in Japan [br08318.html] > Drugs with new active ingredients

Comment:
* Therapeutic category: 6313
* ATC code: J07BM01
* Product: D10192<JP/US>

Cross-references:
* PubChem: 135626910
